# gamma-aminobutyric acid receptor subunit beta
KEGG ortholog K05181
Symbol: GABRB

Pathways
Neuroactive ligand-receptor interaction (map04080)
Neuroactive ligand signaling (map04082)
Cadherin signaling (map04519)
Retrograde endocannabinoid signaling (map04723)
Serotonergic synapse (map04726)
GABAergic synapse (map04727)
map04900 (map04900)
Morphine addiction (map05032)
Nicotine addiction (map05033)

Diseases
Early infantile epileptic encephalopathy (H00606)
Infantile or early childhood epileptic encephalopathy (H02150)
Childhood absence epilepsy (H02215)

Functional classification
KEGG Orthology (KO) > Brite Hierarchies > Protein families: signaling and cellular processes > Ion channels
Ion channels > Ligand-gated channels > GABA-A

Genes in model organisms
Homo sapiens (human): GABRB1, GABRB2, GABRB3
Mus musculus (house mouse): Gabrb1, Gabrb2, Gabrb3
Drosophila melanogaster (fruit fly): Rdl, Lcch3
Caenorhabditis elegans (nematode): lgc-38, unc-49, gab-1
Rattus norvegicus (rat): Gabrb3, Gabrb1, Gabrb2
Danio rerio (zebrafish): gabrb1, gabrb2b, gabrb2a, gabrb3

Cross-references
GO: 0004890
TC: 1.A.9.5

References
Schofield PR et al. Sequence and expression of human GABAA receptor alpha 1 and beta 1 subunits. FEBS Lett 244:361-4 (1989) PMID:2465923
Hadingham KL et al. Role of the beta subunit in determining the pharmacology of human gamma-aminobutyric acid type A receptors. Mol Pharmacol 44:1211-8 (1993) PMID:8264558
Wagstaff J et al. The GABAA receptor beta 3 subunit gene: characterization of a human cDNA from chromosome 15q11q13 and mapping to a region of conserved synteny on mouse chromosome 7. Genomics 11:1071-8 (1991) PMID:1664410
